Possible Homo sapiens genes, matched automatically to the figure's text: MIAT, GSDMD, TXNIP, NLRP3, RPE, VDAC1, SOD1, METTL3, PTEN
Possible Mus musculus genes, matched automatically to the figure's text: Miat, Gsdmd, Ie, Txnip, Nlrp3, Rpe, Vdac1, Sod1, Mettl3, Pten

Caption: Molecular signaling pathway of pyroptosis in diabetic retinopathy. A Retinal microvascular endothelial cell (RMEC): increased extracellular ATP binds to P2X7R then activates NLRP3 inflammasome by causing K+ efflux and Ca2+ influx. TXNIP expression is induced through increased intracellular Ca2+ level, miR-590-3p/NOX4/ROS/TXNIP axis, or miR-20b-3p downregulation. After activation, the TXNIP shuttles to mitochondria, competes with apoptosis signal-regulating kinase 1 (ASK1), binds to NLRP3 and activates it; miR-590-3p also targets NLRP1. HG suppresses the voltage-dependent anion channel (VDAC1) expression, causing VDAC1/PINK1/Parkin-mediated mitophagy inhibition. Damaged mitochondria and mtROS accumulation results from impaired mitophagy-activated NLRP3 inflammasome. B Retinal pigment epithelium: hyperglycemia triggers the connexin43/ATP/P2X7R/Ca2+ influx pathway, mitochondrial ROS, miR-130a/TNF-α/SOD1/ROS pathway, or METTL3/miR-25-3p/PTEN/Akt/NLRP3 signaling cascade to activate NLRP3 inflammasome. C Pericyte: increased lncRNA MIAT competes with CASP1 mRNA for binding to miR-342-3p, blocking the CASP1 translation and CASP1-dependent pyroptosis. D Microglia (M1): MiR-30a downregulates NLRP3 expression. E Müller cell: hyperglycemia triggers the ROS/TXNIP axis to activate NLRP3 and downregulates the transcription factor nuclear receptor subfamily 4 group A member 2 (Nurr1) to suppress NLRP3 activation
Paper: Spotlight on pyroptosis: role in pathogenesis and therapeutic potential of ocular diseases. Meini Chen, et al. J Neuroinflammation. 2022;19:183. PMC9281180, F3
Pathway figure: Spotlight on pyroptosis: role in pathogenesis and therapeutic potential of ocular diseases
